# hsa-miR-602

Organism: Homo sapiens
Source: DIANA-TarBase

Experimentally supported targets (18):
- ATP9A (ATPase phospholipid transporting 9A)
- C1QTNF1 (C1q and TNF related 1)
- CALM1 (calmodulin 1)
- CHAF1B (chromatin assembly factor 1 subunit B)
- DYNC1H1 (dynein cytoplasmic 1 heavy chain 1)
- FSCN1 (fascin actin-bundling protein 1)
- H2AZ2 (H2A.Z variant histone 2)
- HNRNPC (heterogeneous nuclear ribonucleoprotein C)
- MIDN (midnolin)
- PACS1 (phosphofurin acidic cluster sorting protein 1)
- PIAS3 (protein inhibitor of activated STAT 3)
- PNKP (polynucleotide kinase 3'-phosphatase)
- PSAP (prosaposin)
- R3HDM4 (R3H domain containing 4)
- RABAC1 (Rab acceptor 1)
- RABGAP1 (RAB GTPase activating protein 1)
- TBC1D23 (TBC1 domain family member 23)
- TRIM37 (tripartite motif containing 37)
